GABRA3 (gamma-aminobutyric acid (GABA) A receptor, alpha 3)
Signalling relations curated in SPIKE. Organism: Homo sapiens.

Interacts with: PIK3R1 [PMID 17474147]